A Gram-positive cluster that relates ribosomal protein L28P to a set of uncharacterized proteins

Functional roles, each with the reactions it catalyses.

Thiamin pyrophosphokinase (EC 2.7.6.2)
  rxn00440: ATP + Thiamin <=> AMP + TPP
Ribulose-phosphate 3-epimerase (EC 5.1.3.1)
  rxn01116: D-Ribulose5-phosphate <=> D-Xylulose5-phosphate
LSU ribosomal protein L28p
  rxn13782: (nothing) <=> Protein biosynthesis

Class: Clustering-based subsystems > Ribosomal Protein L28P relates to a set of uncharacterized proteins